Complex: heterodimeric G-protein complex
Organism: Saccharomyces cerevisiae S288C
Source: CYC2008 curated catalogue

Subunits:
- STE18
- STE4

Method: Affinity Capture-Western
References: PMID 8995254